Relations of Homo sapiens SDS in Comparative Toxicogenomics Database, through Pathway Commons

SDS is affected by 2,3,7,8-tetrachlorodibenzodioxine [PMID 18172886, 18796159, 19770486, 20106945, 20959002, 21215274 and 4 more]; 3,3',4,4',5-pentachlorobiphenyl [PMID 21703328]; Resveratrol [PMID 23557933]; acetylsalicylic acid [PMID 11906190]; aflatoxin B1 [PMID 20106945, 30157460, 32234424]; all-trans-retinoic acid [PMID 16054129]; aristolochic acid A [PMID 33212167]; benzene [PMID 19162166]; benzo[a]pyrene [PMID 19770486, 20106945, 22228805, 27901495, 32234424]; calcitriol [PMID 26485663]; cyclosporin A [PMID 20106945]; endosulfan [PMID 26159488]; methotrexate [PMID 17400583]; paracetamol [PMID 17202762, 29067470, 30723492]; theophylline [PMID 16083514].